# CCT241533
Type: synthetic organic

Targets:
checkpoint kinase 1 [CHEK1] (inhibitor, inhibition; pIC50 6.7; human; PMID 21239475)
checkpoint kinase 2 [CHEK2] (inhibitor, inhibition; pIC50 8.5; human; PMID 21239475)